Ligand: INCB3619
Type: synthetic organic

Targets:
- ADAM33 [ADAM33] (inhibitor, inhibition; pIC50 6.0; human; PMID 18790648)
- ADAM8 [ADAM8] (inhibitor, inhibition; pIC50 6.0; human; PMID 18790648)